Regulon: FdsR regulon
Organism: Burkholderia sp. 383
Source: RegPrecise 3
Regulator type: Transcription factor
Regulation mode: repressor (activator)
Size: 5 genes in 2 operons
Method: comparative genomics reconstruction; positions are relative to the first gene's start codon
Biological process: Formate oxydation
Effector: Formate
Regulator family: ModE
Regulator locus tag: Bcep18194_A4147
Regulog: FdsR - Burkholderia

Regulated operons:
- fdsG-fdsB-fdsA-fdsD. Sites: TTATGCACTCCGATTTCCTAT at -131 (score 6); ATATGAATCTCGAGCGCATAT at -44 (score 5.2). Genes: fdsG (Bcep18194_A4146): NAD-dependent formate dehydrogenase (EC 1.2.1.2), gamma subunit; fdsB (Bcep18194_A4145): NAD-dependent formate dehydrogenase (EC 1.2.1.2), beta subunit; fdsA (Bcep18194_A4144): NAD-dependent formate dehydrogenase (EC 1.2.1.2), alpha subunit; fdsD (Bcep18194_A4143): NAD-dependent formate dehydrogenase (EC 1.2.1.2), delta subunit.
- fdsR. Sites: ATATGCGCTCGAGATTCATAT at -108 (score 5.2); ATAGGAAATCGGAGTGCATAA at -21 (score 6). Genes: fdsR (Bcep18194_A4147): Formate dehydrogenase transcriptional regulator FdsR, ModE family.
